Pathway figure: Lower and higher risk of developing hypertension induced by VEGF-pathway inhibitors in patients with the G and A allele of rs444904 and rs427554 (Created with BioRender.com.)
Paper: PIK3R5 genetic predictors of hypertension induced by VEGF-pathway inhibitors. Julia C. F. Quintanilha, et al. Pharmacogenomics J. ;22(1):82-88. PMC8799524, F3

Caption: A: The G allele of rs444904 and rs427554 increases the binding of the SP1 transcription factor, which inhibits the action of DNMT, activating PIK3R5 transcription and leading to a higher activation of AKT/NO/mTOR signaling pathway. Higher activation of AKT/NO/mTOR leads to vasodilation and lower risk of developing hypertension. B: SP1 binds inefficiently to the A allele of rs444904 and rs427554, which allows DNA methylation by DNMT, repressing PIK3R5 transcription and leading to a lower activation of AKT/NO/mTOR signaling pathway. Lower activation of AKT/NO/mTOR leads to vasoconstriction and higher risk of developing hypertension. VEGF: Vascular endothelial growth factor, VEGFR2: VEGF receptor 2, GPCR: G-protein-coupled receptor, DNMT: DNA methyl transferase, PI3K: Phosphatidylinositol-3-kinase, PIP2/3 phosphatidylinositol 3,4,5-bi/triphosphate, NO: nitric oxide, NOS: NO synthase, mTOR: mammalian target of rapamycin.
